Organism: Mus musculus
Source: CORUM
Purification: pull down
Reference: PMID 11056535

Subunits (3):
- Rab3a (RAB3A, member RAS oncogene family): Ras-related protein Rab-3A
- Rapgef4 (Rap guanine nucleotide exchange factor (GEF) 4): Rap guanine nucleotide exchange factor 4 
- Rims2 (regulating synaptic membrane exocytosis 2): Regulating synaptic membrane exocytosis protein 2

Complex: Rab3a-Rims2-Rapgef4 complex
Rab3A-Rim2-cAMP-GEFII complex was formed in vitro when Rab3A was in the GTP-activated form. The authors showed that cAMP-GEFII is a direct target of cAMP in regulated exocytosis and is responsible for cAMP-dependent, PKA-independent exocytosis.
Functions: vesicle fusion; exocytosis
